Curated chemical-gene interactions, Comparative Toxicogenomics Database
Organism: Homo sapiens

The compound results in increased activity of protein:
- ATM (PMID 19182866)

Compound: 3-(3-dimethylaminopropylamino)-8-oxo-8H-acenaphtho(1,2-b)pyrrole-9-carbonitrile (MeSH C553473)
